MAD2L1: innate immunity interactions
Curated in InnateDB. Organism: Homo sapiens.

MBL2 physically associates with MAD2L1 (physical association). solution state nmr, PMID 11804586
RNF2 (RING1B) physically associates with MAD2L1 (physical association). coimmunoprecipitation, epithelial cell, prostate gland, PMID 24457600